RHEA:46312: 3-oxochol-4-en-22-oyl-CoA + acetyl-CoA = 3,22-dioxochol-4-en-24-oyl-CoA + CoA

Left side:
- 3-oxochol-4-en-22-oyl-CoA [3-oxo-23,24-bisnorchol-4-en-22-oyl-CoA(4−)]: CHEBI:83792; formula C43H62N7O18P3S, charge -4; SMILES C[C@H](C(=O)SCCNC(=O)CCNC(=O)[C@H](O)C(C)(C)COP(=O)([O-])OP(=O)([O-])OC[C@H]1O[C@@H](n2cnc3c(N)ncnc32)[C@H](O)[C@@H]1OP(=O)([O-])[O-])[C@H]1CC[C@H]2[C@@H]3CCC4=CC(=O)CC[C@]4(C)[C@H]3CC[C@]12C
- acetyl-CoA [acetyl-CoA(4−)]: CHEBI:57288; formula C23H34N7O17P3S, charge -4; SMILES CC(=O)SCCNC(=O)CCNC(=O)[C@H](O)C(C)(C)COP(=O)([O-])OP(=O)([O-])OC[C@H]1O[C@@H](n2cnc3c(N)ncnc32)[C@H](O)[C@@H]1OP(=O)([O-])[O-]
Right side:
- 3,22-dioxochol-4-en-24-oyl-CoA [3,22-dioxochol-4-en-24-oyl-CoA(4−)]: CHEBI:86014; formula C45H64N7O19P3S, charge -4; SMILES C[C@H](C(=O)CC(=O)SCCNC(=O)CCNC(=O)[C@H](O)C(C)(C)COP(=O)([O-])OP(=O)([O-])OC[C@H]1O[C@@H](n2cnc3c(N)ncnc32)[C@H](O)[C@@H]1OP(=O)([O-])[O-])[C@H]1CC[C@H]2[C@@H]3CCC4=CC(=O)CC[C@]4(C)[C@H]3CC[C@]12C
- CoA [coenzyme A(4−)]: CHEBI:57287; formula C21H32N7O16P3S, charge -4; SMILES CC(C)(COP(=O)([O-])OP(=O)([O-])OC[C@H]1O[C@@H](n2cnc3c(N)ncnc32)[C@H](O)[C@@H]1OP(=O)([O-])[O-])[C@@H](O)C(=O)NCCC(=O)NCCS
Reaction SMILES (left to right): [H][C@@]12CCC3=CC(=O)CC[C@]3(C)[C@@]1([H])CC[C@@]1(C)[C@@]2([H])CC[C@]1([H])[C@]([H])(C)C(=O)SCCNC(=O)CCNC(=O)[C@H](O)C(C)(C)COP(=O)([O-])OP(=O)([O-])OC[C@H]1O[C@@H](N2C=NC3=C2N=CN=C3N)[C@H](O)[C@@H]1OP(=O)([O-])[O-].CC(=O)SCCNC(=O)CCNC(=O)[C@H](O)C(C)(C)COP(=O)([O-])OP(=O)([O-])OC[C@H]1O[C@@H](N2C=NC3=C2N=CN=C3N)[C@H](O)[C@@H]1OP(=O)([O-])[O-]>>[H][C@@]12CCC3=CC(=O)CC[C@]3(C)[C@@]1([H])CC[C@@]1(C)[C@@]2([H])CC[C@]1([H])[C@]([H])(C)C(=O)CC(=O)SCCNC(=O)CCNC(=O)[C@H](O)C(C)(C)COP(=O)([O-])OP(=O)([O-])OC[C@H]1O[C@@H](N2C=NC3=C2N=CN=C3N)[C@H](O)[C@@H]1OP(=O)([O-])[O-].CC(C)(COP(=O)([O-])OP(=O)([O-])OC[C@H]1O[C@@H](N2C=NC3=C2N=CN=C3N)[C@H](O)[C@@H]1OP(=O)([O-])[O-])[C@@H](O)C(=O)NCCC(=O)NCCS
Status: approved, chemically balanced.
Gene Ontology function: GO:0003988 acetyl-CoA C-acyltransferase activity
Cross-references: MetaCyc RXN-12710
Specific form of: an acyl-CoA + acetyl-CoA = a 3-oxoacyl-CoA + CoA (RHEA:21564)

Enzymes curated in Swiss-Prot (1 proteins, 1 organisms):
- Mycobacterium tuberculosis (strain ATCC 25618 / H37Rv): fadA5, Steroid 3-ketoacyl-CoA thiolase (I6XHI4; experimental; PMID:19822655, PMID:25482540)

Literature: PMID:25482540
